protein disulfide-isomerase A1
KEGG ortholog K09580
Symbol: PDIA1, P4HB
EC: 5.3.4.1

## Pathways
  Protein processing in endoplasmic reticulum (map04141)

## Diseases
  Cole-Carpenter syndrome (H01572)

## Functional classification
  KEGG Orthology (KO) > Brite Hierarchies > Protein families: genetic information processing > Chaperones and folding catalysts
  KEGG Orthology (KO) > Brite Hierarchies > Protein families: genetic information processing > Membrane trafficking
  KEGG Orthology (KO) > Brite Hierarchies > Protein families: signaling and cellular processes > Exosome
  Enzymes > 5. Isomerases > 5.3  Intramolecular oxidoreductases > 5.3.4  Transposing S-S bonds > 5.3.4.1  protein disulfide-isomerase
  Chaperones and folding catalysts > Protein folding catalysts > Protein disulfide isomerase
  Membrane trafficking > Endoplasmic reticulum (ER) - Golgi transport > Forward pathways > PDI family proteins
  Exosome > Exosomal proteins > Exosomal proteins of breast cancer cells
  Exosome > Exosomal proteins > Exosomal proteins of colorectal cancer cells
  Exosome > Exosomal proteins > Exosomal proteins of bladder cancer cells

## Genes in model organisms
  Homo sapiens (human): P4HB
  Mus musculus (house mouse): P4hb
  Drosophila melanogaster (fruit fly): Pdi
  Caenorhabditis elegans (nematode): pdi-2, pdi-1
  Saccharomyces cerevisiae (budding yeast): PDI1, EUG1
  Arabidopsis thaliana (thale cress): PDIL1-1, PDIL5-2, PDIL1-5, PDIL1-2, PDIL1-6, PDIL1-3, PDIL1-4
  Rattus norvegicus (rat): P4hb
  Danio rerio (zebrafish): p4hb
  Schizosaccharomyces pombe (fission yeast): pdi1
  Oryza sativa japonica (Japanese rice): OsJ_04977, OsJ_07093, OsPDIL1-3, OsPDIL5-2, OsPDIL1-2, OsPDIL1-5, OsJ_33281

## Cross-references
  COG: COG0526
  GO: 0003756

## References
  Appenzeller-Herzog C and Ellgaard L. The human PDI family: versatility packed into a single fold. Biochim Biophys Acta 1783:535-48 (2008) doi:10.1016/j.bbamcr.2007.11.010
  Pihlajaniemi T et al. Molecular cloning of the beta-subunit of human prolyl 4-hydroxylase. This subunit and protein disulphide isomerase are products of the same gene. EMBO J 6:643-9 (1987) PMID:3034602
